An enzyme

Reaction:
cyclic di-3',5'-adenylate + H2O = 5'-O-phosphonoadenylyl-(3'->5')-adenosine

Reactions in KEGG:
Cyclic di-3',5'-adenylate + H2O <=> 5'-O-Phosphonoadenylyl-(3'->5')-adenosine (R12345)

Substrates:
cyclic di-3',5'-adenylate; H2O

Products:
5'-O-phosphonoadenylyl-(3'->5')-adenosine

This enzyme is cyclic-di-AMP phosphodiesterase.
EC 3.1.4.59
Class: Hydrolases > Acting on ester bonds > Phosphoric-diester hydrolases
Systematic name: cyclic bis(3'->5')diadenylate 3'-adenylylhydrolase
Also called: gdpP (gene name)

Comment:
The enzyme, described from Gram-positive bacteria, degrades the second messenger cyclic di-3',5'-adenylate. It is a membrane-bound protein that contains a cytoplasmic facing Per-Arnt-Sim (PAS) domain, a modified GGDEF domain, and a DHH/DHHA1 domain, which confers the phosphodiesterase activity. Activity requires Mn2+ and is inhibited by pApA.

Orthologs:
cyclic-di-AMP phosphodiesterase (gdpP, K22927)

History:
EC 3.1.4.59 created 2019

References:
Rao F et al. YybT is a signaling protein that contains a cyclic dinucleotide phosphodiesterase domain and a GGDEF domain with ATPase activity. J Biol Chem 285:473-82 (2010) PMID:19901023
Corrigan RM et al. c-di-AMP is a new second messenger in Staphylococcus aureus with a role in controlling cell size and envelope stress. PLoS Pathog 7:e1002217 (2011) PMID:21909268
Griffiths JM and O'Neill AJ. Loss of function of the gdpP protein leads to joint beta-lactam/glycopeptide tolerance in Staphylococcus aureus. Antimicrob Agents Chemother 56:579-81 (2012) PMID:21986827
Bowman L et al. New Insights into the Cyclic Di-adenosine Monophosphate (c-di-AMP) Degradation Pathway and the Requirement of the Cyclic Dinucleotide for Acid Stress Resistance in Staphylococcus aureus. J Biol Chem 291:26970-26986 (2016) PMID:27834680
